AP1B1: pathway-derived functional interactions
Reactome functional interaction network. Organism: Homo sapiens.

- AP1B1 is acted on by [catalysis, same complex, shared input] DNM2.
- AP1B1 is functionally linked, without direction, to [same complex, shared input] ARF1, ARRB1, B2M, CD74, CLTA, CLTC, HLA-A, HLA-DPA1, HLA-DPB1, HLA-DQA1, HLA-DQA2, HLA-DQB1, HLA-DQB2, HLA-DRA, HLA-DRB1, HLA-DRB3, HLA-DRB4, HLA-DRB5, PACS1, SH3GL2.
- AP1B1 is functionally linked, without direction, to [same complex] AP1G1, AP1M1, AP1M2, AP1S1, AP1S2, AP1S3, CLVS1, CLVS2.
- AP1B1 is functionally linked, without direction, to [shared input] DNAJC6, HSPA8.